PTHLH (parathyroid hormone like hormone)
Homo sapiens, PhosphoSitePlus regulatory sites

Protein type: Secreted; Secreted, signal peptide
UniProt: P12272

Modified sites with a known effect (1):
- T121 phosphorylation: YKEQPLKtPGKKKKG | domain Parathyroid | function: molecular association, regulation; intracellular localization | protein binding: KPNB1 (disrupted) | note: decreases nuclear accumulation; T121E mutation was localized in the cytoplasm, while a T121A mutation showed nuclear localization. | PMID 10373465; 12504010
